Possible Homo sapiens genes, matched automatically to the figure's text: ADAMTS1, APC, PTN, CTNNB1, APCS, MYH9

Caption: Adipocyte-APC Relay. An integrated view of hormonal and dietary influences on APC proliferation and differentiation via glucocorticoid-induced Adamts1 Activation, PTN upregulation, and modulation of the Wnt/β-catenin-MYH9 signaling pathway.
Paper: Glucocorticoid signaling and the impact of high-fat diet on adipogenesis in vivo. Noah K. Babel, et al. Steroids. ;201:109336-109336. PMC11005958, F1
Pathway figure: Glucocorticoid signaling and the impact of high-fat diet on adipogenesis in vivo
